EC 3.1.2.20: acyl-CoA hydrolase (BRENDA) (part 3 of 7)

Protein in Mus musculus: Acot9 (Q9R0X4) (Acot9 (Q9R0X4): mitochondrial p48 enzyme MT-ACT48-1, isozyme 1; Acot9 (Q9R0X4): mitochondrial p48 enzyme MT-ACT48-2, isozyme 2) [Poupon 1999]; isozymes: cytosolic CTE-I, mitochondrial MTE-I; isozymes peroxisomal PTE-Ia and PTE-Ib [Hunt 2000]; Acot8 (P58137) (gene pte-2, isozyme PTE-II) [Hunt 2002]; isozymes: cytosolic CTE-I, mitochondrial MTE-I [Hunt 1999]; studied in [Takagi 2006, Golovko 2006, Westin 2008, Wei 2009, Ohtomo 2013, Han 2012, Moffat 2014, Zhuravleva 2012, Ellis 2013]; Acot11 (Q8VHQ9), Acot7 (Q91V12) [Ellis 2015]
Reaction and mechanism in Mus musculus: an acyl-CoA + H2O = CoA + a carboxylate (catalytic triad D233-S255-Q305) [Hunt 2002]
Natural substrates and products in Mus musculus: acyl-CoA + H2O -> CoA + a carboxylate (involved in fatty acid metabolism) [Hunt 2000]; enzyme regulation [Hunt 2000]; 4,8-dimethylnonanoyl-CoA + H2O -> CoA + 4,8-dimethylnonanoate [Hunt 2002]; enzyme regulation by dietary manipulation [Hunt 1999]; acyl-CoA + H2O -> CoA + a carboxylate [Ellis 2015]
Substrates and products in Mus musculus: acyl-CoA + H2O -> CoA + a carboxylate [Poupon 1999, Hunt 2000, Hunt 1999]; decanoyl-CoA + H2O -> CoA + decanoate [Poupon 1999, Hunt 2002, Wei 2009]; hexanoyl-CoA + H2O -> CoA + hexanoate [Poupon 1999, Hunt 2002, Wei 2009]; octadecanoyl-CoA + H2O -> CoA + octadecanoate [Poupon 1999, Hunt 2002]; tetradecanoyl-CoA + H2O -> CoA + tetradecanoate [Poupon 1999, Hunt 2002]; 2-methylstearoyl-CoA + H2O -> CoA + 2-methylstearate [Hunt 2002]; 2-trans-decenoyl-CoA + H2O -> CoA + 2-trans-decenoate [Hunt 2002]; 3-hydroxy-3-methyl glutaryl-CoA + H2O -> CoA + 3-hydroxy-3-methyl glutarate [Hunt 2002]; 3-hydroxyhexadecanoyl-CoA + H2O -> CoA + 3-hydroxyhexadecanoate [Hunt 2002]; acetoacetyl-CoA + H2O -> CoA + acetoacetate [Hunt 2002]; acetyl-CoA + H2O -> CoA + acetate [Hunt 2002, Han 2012]; acyl-CoA + H2O -> CoA + a carboxylate (long-chain fatty-acyl-CoA) [Hunt 2002]; arachidonoyl-CoA + H2O -> CoA + arachidonate [Hunt 2002, Han 2012]; arachidoyl-CoA + H2O -> CoA + arachidate [Hunt 2002]; chenodeoxycholoyl-CoA + H2O -> CoA + chenodeoxycholoate (activity is PPARalpha-inducible) [Hunt 2002]; chenodeoxycholoyl-CoA + H2O -> CoA + chenodeoxycholoate (bile acid derivative substrate) [Hunt 2002]; choloyl-CoA + H2O -> CoA + choloate (activity is PPARalpha-inducible) [Hunt 2002]; choloyl-CoA + H2O -> CoA + choloate (bile acid derivative substrate) [Hunt 2002]; clofibroyl-CoA + H2O -> CoA + clofibrate [Hunt 2002]; dodecanoyl-CoA + H2O -> CoA + dodecanoate [Hunt 2002]; hexadecanoyl-CoA + H2O -> CoA + hexadecanoate [Hunt 2002]; linoleoyl-CoA + H2O -> CoA + linoleate [Hunt 2002, Han 2012]; malonyl-CoA + H2O -> CoA + malonate [Hunt 2002, Wei 2009, Han 2012]; myristoyl-CoA + H2O -> CoA + myristate [Hunt 2002, Wei 2009, Han 2012, Moffat 2014]; n-butyryl-CoA + H2O -> CoA + n-butanoate [Hunt 2002]; octanoyl-CoA + H2O -> CoA + octanoate [Hunt 2002]; oleoyl-CoA + H2O -> CoA + oleate [Hunt 2002, Wei 2009, Han 2012, Moffat 2014]; palmitoleoyl-CoA + H2O -> CoA + palmitoleoate [Hunt 2002, Han 2012]; propionyl-CoA + H2O -> CoA + propionate [Hunt 2002]; prostaglandin F2alpha-CoA + H2O -> prostaglandin F2alpha + CoA [Hunt 2002]; trihydroxycoprostanoyl-CoA + H2O -> CoA + trihydroxycoprostanoate [Hunt 2002]; 3-hydroxy-3-methylglutaryl-CoA + H2O -> CoA + 3-hydroxy-3-methylglutarate [Wei 2009]; 3-hydroxybutyryl-CoA + H2O -> CoA + 3-hydroxybutyrate [Wei 2009]; lauroyl-CoA + H2O -> CoA + laurate [Wei 2009]; palmitoyl-CoA + H2O -> CoA + palmitate [Wei 2009, Ohtomo 2013, Han 2012, Moffat 2014]
Substrates and products in Mus musculus: phenylacetyl-CoA + H2O -> CoA + phenylacetate [Wei 2009, Han 2012]; 2-butenoyl-CoA + H2O -> CoA + 2-butenoate [Han 2012]; DL-3-hydroxy-3-methylglutaryl-CoA + H2O -> CoA + 3-hydroxy-3-methylglutarate [Han 2012]; DL-3-hydroxybutyryl-CoA + H2O -> ? [Han 2012]; lauroyl-CoA + H2O -> CoA + lauroate [Han 2012]; stearoyl-CoA + H2O -> CoA + stearate [Han 2012]; linolenoyl-CoA + H2O -> CoA + linolenoate [Moffat 2014]
Metals and ions in Mus musculus: optimal range for ionic strength is 80-160 mM for both NaCl and KCl [Wei 2009]
Activators (+) in Mus musculus: Clofibrate (isozymes CTE-I and MTE-I are induced, induction is completely dependent on PPARalpha) [Hunt 2000, Hunt 1999]; PPARalpha (internal receptor protein essential for effect of stimulating compounds) [Hunt 2000, Hunt 2002]; PPARalpha (gene expression inducing and regulatory role, mediates the stimulation by clofibrate) [Hunt 2000]; PPARalpha (i.e. peroxisome proliferator-activated receptor alpha) [Hunt 2000, Hunt 2002]; Clofibrate (peroxisome proliferator) [Hunt 1999]; di(2-ethylhexyl)phthalate (peroxisome proliferator) [Hunt 1999]; di(2-ethylhexyl)phthalate (induction of enzyme expression) [Hunt 1999]; ATP [Han 2012]
Inhibitors (-) in Mus musculus: acyl-CoA (substrate inhibition at concentrations higher than 0.005-0.01 mM of acyl-CoA longer than C10, BSA protects) [Hunt 2002]; ADP [Han 2012]; CoASH [Han 2012]
KM in Mus musculus: 0.0014 mM for palmitoleoyl-CoA (pH 7.4) [Hunt 2002]; 0.0017 mM for hexadecanoyl-CoA (pH 7.4) [Hunt 2002]; 0.0023 mM for linoleoyl-CoA (pH 7.4) [Hunt 2002]; 0.0025 mM for tetradecanoyl-CoA (pH 7.4) [Hunt 2002]; 0.0042 mM for arachidoyl-CoA (pH 7.4) [Hunt 2002]; 0.0067 mM for Arachidonoyl-CoA (pH 7.4) [Hunt 2002]; 0.0073 mM for myristoyl-CoA (at 25°C) [Wei 2009]; 0.01 mM for palmitoyl-CoA [Wei 2009]; 0.0106 mM for myristoyl-CoA (at 37°C, in the presence of StarD2 protein in a molar ratio StarD2/Them2 of 0.5) [Wei 2009]; 0.0136 mM for myristoyl-CoA (at 37°C, in the presence of StarD2 protein in a molar ratio StarD2/Them2 of 1.0) [Wei 2009]; 0.0155 mM for myristoyl-CoA (at 37°C) [Wei 2009]; 0.0159 mM for palmitoyl-CoA (in the presence of StarD2 protein in a molar ratio StarD2/Them2 of 1.0) [Wei 2009]; 0.018 mM for palmitoyl-CoA (in the presence of StarD2 protein in a molar ratio StarD2/Them2 of 0.5) [Wei 2009]; 0.0214 mM for myristoyl-CoA (at 50°C) [Wei 2009]; 0.0228 mM for myristoyl-CoA (at 37°C, in the presence of small unilamellar vesicles composed of phosphatidylcholine at 4 mM total phospholipid concentration) [Wei 2009]; 0.0274 mM for oleoyl-CoA [Wei 2009]; 0.0275 mM for lauroyl-CoA [Wei 2009]; 0.0472 mM for decanoyl-CoA [Wei 2009]; 0.1382 mM for hexanoyl-CoA [Wei 2009]; 0.1423 mM for malonyl-CoA [Wei 2009]; 0.1628 mM for 3-hydroxybutyryl-CoA [Wei 2009]; 0.1916 mM for phenylacetyl-CoA [Wei 2009]; 0.3057 mM for 3-hydroxy-3-methylglutaryl-CoA [Wei 2009]; 0.0075 mM for palmitoyl-CoA (pH 7.5, 37°C) [Han 2012]; 0.0079 mM for lauroyl-CoA (pH 7.5, 37°C) [Han 2012]; 0.0081 mM for myristoyl-CoA (pH 7.5, 37°C) [Han 2012]; 0.0093 mM for linoleoyl-CoA (pH 7.5, 37°C) [Han 2012]; 0.0128 mM for oleoyl-CoA (pH 7.5, 37°C) [Han 2012]; 0.0133 mM for Arachidonoyl-CoA (pH 7.5, 37°C) [Han 2012]; 0.0136 mM for palmitoleoyl-CoA (pH 7.5, 37°C) [Han 2012]; 0.0232 mM for malonyl-CoA (pH 7.5, 37°C) [Han 2012]; 0.0279 mM for stearoyl-CoA (pH 7.5, 37°C) [Han 2012]; 0.0479 mM for DL-3-hydroxybutyryl-CoA (pH 7.5, 37°C) [Han 2012]; 0.0481 mM for acetyl-CoA (pH 7.5, 37°C) [Han 2012]; 0.0498 mM for phenylacetyl-CoA (pH 7.5, 37°C) [Han 2012]; 0.0682 mM for 2-butenoyl-CoA (pH 7.5, 37°C) [Han 2012]; 0.0868 mM for DL-3-hydroxy-3-methylglutaryl-CoA (pH 7.5, 37°C) [Han 2012]
kcat in Mus musculus: inactive with acetyl-CoA and 2-butenoyl-CoA [Wei 2009]; 0.0066 s-1 for palmitoyl-CoA (in the presence of StarD2 protein in a molar ratio StarD2/Them2 of 1.0) [Wei 2009]; 0.007 s-1 for 3-hydroxy-3-methylglutaryl-CoA [Wei 2009]; 0.014 s-1 for malonyl-CoA [Wei 2009]; 0.03 s-1 for hexanoyl-CoA [Wei 2009]; 0.031 s-1 for myristoyl-CoA (at 25°C) [Wei 2009]; 0.033 s-1 for myristoyl-CoA (at 37°C, in the presence of small unilamellar vesicles composed of phosphatidylcholine at 4 mM total phospholipid concentration) [Wei 2009]; 0.038 s-1 for palmitoyl-CoA [Wei 2009]; 0.038 s-1 for lauroyl-CoA [Wei 2009]; 0.046 s-1 for 3-hydroxybutyryl-CoA [Wei 2009]; 0.047 s-1 for myristoyl-CoA (at 37°C) [Wei 2009]; 0.055 s-1 for decanoyl-CoA [Wei 2009]; 0.057 s-1 for palmitoyl-CoA (in the presence of StarD2 protein in a molar ratio StarD2/Them2 of 0.5) [Wei 2009]; 0.061 s-1 for oleoyl-CoA [Wei 2009]; 0.062 s-1 for myristoyl-CoA (at 50°C) [Wei 2009]; 0.069 s-1 for myristoyl-CoA (at 37°C, in the presence of StarD2 protein in a molar ratio StarD2/Them2 of 0.5) [Wei 2009]; 0.086 s-1 for myristoyl-CoA (at 37°C, in the presence of StarD2 protein in a molar ratio StarD2/Them2 of 1.0) [Wei 2009]; 0.12 s-1 for phenylacetyl-CoA [Wei 2009]; 1.2 s-1 for Arachidonoyl-CoA (pH 7.5, 37°C) [Han 2012]; 2.3 s-1 for stearoyl-CoA (pH 7.5, 37°C) [Han 2012]; 2.7 s-1 for linoleoyl-CoA (pH 7.5, 37°C) [Han 2012]; 3.2 s-1 for oleoyl-CoA (pH 7.5, 37°C) [Han 2012]; 3.2 s-1 for phenylacetyl-CoA (pH 7.5, 37°C) [Han 2012]; 4.7 s-1 for myristoyl-CoA (pH 7.5, 37°C) [Han 2012]; 4.7 s-1 for palmitoleoyl-CoA (pH 7.5, 37°C) [Han 2012]; 5.3 s-1 for lauroyl-CoA (pH 7.5, 37°C) [Han 2012]; 8.5 s-1 for palmitoyl-CoA (pH 7.5, 37°C) [Han 2012]; 9.6 s-1 for malonyl-CoA (pH 7.5, 37°C) [Han 2012]; 11 s-1 for 2-butenoyl-CoA (pH 7.5, 37°C) [Han 2012]; 12 s-1 for DL-3-hydroxy-3-methylglutaryl-CoA (pH 7.5, 37°C) [Han 2012]; 13 s-1 for DL-3-hydroxybutyryl-CoA (pH 7.5, 37°C) [Han 2012]; 24 s-1 for acetyl-CoA (pH 7.5, 37°C) [Han 2012]
kcat/KM in Mus musculus: 0.023 mM-1 s-1 for 3-hydroxy-3-methylglutaryl-CoA [Wei 2009]; 0.1 mM-1 s-1 for malonyl-CoA [Wei 2009]; 0.22 mM-1 s-1 for hexanoyl-CoA [Wei 2009]; 0.28 mM-1 s-1 for 3-hydroxybutyryl-CoA [Wei 2009]; 0.63 mM-1 s-1 for phenylacetyl-CoA [Wei 2009]; 1.2 mM-1 s-1 for decanoyl-CoA [Wei 2009]; 1.4 mM-1 s-1 for lauroyl-CoA [Wei 2009]; 1.4 mM-1 s-1 for myristoyl-CoA (at 37°C, in the presence of small unilamellar vesicles composed of phosphatidylcholine at 4 mM total phospholipid concentration) [Wei 2009]; 2 mM-1 s-1 for oleoyl-CoA [Wei 2009]; 2.9 mM-1 s-1 for myristoyl-CoA (at 50°C) [Wei 2009]; 3 mM-1 s-1 for palmitoyl-CoA [Wei 2009]; 3 mM-1 s-1 for palmitoyl-CoA (in the presence of StarD2 protein in a molar ratio StarD2/Them2 of 0.5) [Wei 2009]; 3.1 mM-1 s-1 for myristoyl-CoA (at 37°C) [Wei 2009]; 4 mM-1 s-1 for palmitoyl-CoA (in the presence of StarD2 protein in a molar ratio StarD2/Them2 of 1.0) [Wei 2009]; 4.4 mM-1 s-1 for myristoyl-CoA (at 25°C) [Wei 2009]; 6 mM-1 s-1 for myristoyl-CoA (at 37°C, in the presence of StarD2 protein in a molar ratio StarD2/Them2 of 0.5) [Wei 2009]; 6 mM-1 s-1 for myristoyl-CoA (at 37°C, in the presence of StarD2 protein in a molar ratio StarD2/Them2 of 1.0) [Wei 2009]
Specific activity in Mus musculus: 0.0069 µmol/min/mg (substrate 3-hydroxy-3-methylglutaryl-CoA) [Wei 2009]; 0.014 µmol/min/mg (substrate malonyl-CoA) [Wei 2009]; 0.0298 µmol/min/mg (substrate hexanoyl-CoA) [Wei 2009]; 0.0304 µmol/min/mg (substrate myristoyl-CoA, at 25°C) [Wei 2009]; 0.0322 µmol/min/mg (substrate myristoyl-CoA, at 37°C, in the presence of small unilamellar vesicles composed of phosphatidylcholine at 4 mM total phospholipid concentration) [Wei 2009]; 0.0377 µmol/min/mg (substrate lauroyl-CoA) [Wei 2009]; 0.0381 µmol/min/mg (substrate palmitoyl-CoA) [Wei 2009]; 0.0454 µmol/min/mg (substrate 3-hydroxybutyryl-CoA) [Wei 2009]; 0.0469 µmol/min/mg (substrate myristoyl-CoA, at 37°C) [Wei 2009]; 0.0543 µmol/min/mg (substrate decanoyl-CoA) [Wei 2009]; 0.0568 µmol/min/mg (substrate palmitoyl-CoA, in the presence of StarD2 protein in a molar ratio StarD2/Them2 of 0.5) [Wei 2009]; 0.0604 µmol/min/mg (substrate oleoyl-CoA) [Wei 2009]; 0.0614 µmol/min/mg (substrate myristoyl-CoA, at 50°C) [Wei 2009]; 0.0652 µmol/min/mg (substrate palmitoyl-CoA, in the presence of StarD2 protein in a molar ratio StarD2/Them2 of 1.0) [Wei 2009]; 0.0681 µmol/min/mg (substrate myristoyl-CoA, at 37°C, in the presence of StarD2 protein in a molar ratio StarD2/Them2 of 0.5) [Wei 2009]; 0.0846 µmol/min/mg (substrate myristoyl-CoA, at 37°C, in the presence of StarD2 protein in a molar ratio StarD2/Them2 of 1.0) [Wei 2009]; 0.1198 µmol/min/mg (substrate phenylacetyl-CoA) [Wei 2009]; in mesenteric lymph nodes of mice fasted for 16 h, ACOT7 levels are induced 1.8fold, which reflect a 1.5fold increase in enzyme activity [Ohtomo 2013]
Function in Mus musculus: malfunction (Ad-Acot2 mice have higher free fatty acid utilization during the rest phase of the day but readily switch to carbohydrate oxidation at night. In isolated Ad-Acot2 liver mitochondria, phosphorylating O2 consumption is elevated with lipid but not non-lipid substrate. While the monolysocardiolipin pool in expanded in Ad-Acot2 liver mitochondria, total cardiolipin is unchanged) [Moffat 2014]; metabolism (Acot2 enhances mitochondrial fatty acid oxidation) [Moffat 2014]; malfunction (Them5 knockout mice display changes in the lipid profile of cardiolipin and its metabolites. Them5 loss results in an 2fold decrease in free fatty acids in mitochondria, with a particularly marked decrease in linoleic and linolenic acids in the knockout samples. Them5 knockout mice develop fatty liver. In addition, loss of thioesterase activity of Them5 leads to changes in mitochondrial morphology and function) [Zhuravleva 2012]; malfunction (Them5-/- mice show deregulation of lipid metabolism and the development of fatty liver, exacerbated by a high-fat diet. Mitochondrial morphology is affected, and functions such as respiration and beta-oxidation are impaired) [Zhuravleva 2012]; malfunction (ACOT7 knockout mice in the nervous system, reveal increased fatty acid flux into multiple long-chain acyl-CoA-dependent pathways. The alterations in brain fatty acid metabolism are concomitant with a loss of lean mass, hypermetabolism, hepatic steatosis, dyslipidemia, and behavioral hyperexcitability in Acot7 N-/- mice) [Ellis 2013]; physiological function (doubling cytosolic enzyme activity fails to protect mice from diet-induced obesity, fatty liver or insulin resistance, however, overexpression of isoform Acot7 in adipocytes renders mice cold intolerant) [Ellis 2015]
Expression in Mus musculus: up-regulated (in mesenteric lymph nodes of mice fasted for 16 h, ACOT7 levels are induced 1.8fold, which reflect a 1.5fold increase in enzyme activity) [Ohtomo 2013]; up-regulated (high expression in brain and testes) [Ellis 2013]; up-regulated (isoform Acot11 is up-regulated in adipose and liver during conditions that increase lipid anabolic processes, specifically Acot11 is up-regulated 10 and 34fold in FR (control diet fed mice fasted for 14 hours then refed for 12 hours overnight) gonadal white adipose tissue and inguinal white adipose tissue, respectively, and 5fold and 13fold in liver during FR and high-fat diet, respectively) [Ellis 2015]
Localisation in Mus musculus: mitochondrion [Poupon 1999, Zhuravleva 2012]; cytosol (isozyme CTE I) [Hunt 2000, Hunt 1999]; mitochondrion (isozyme MTE I) [Hunt 2000, Hunt 1999]; peroxisome (isozymes PTE-Ia and PTE-Ib) [Hunt 2000]; peroxisome (isozyme PTE-II) [Hunt 2002]; peroxisome [Westin 2008]; cytoplasm [Ohtomo 2013]; cytoplasm (concentrated to the greatest extent in liver) [Han 2012]; microsome (concentrated to the greatest extent in brown adipose tissue) [Han 2012]; cytosol [Ellis 2015]
Source tissue in Mus musculus: ubiquitous expression [Poupon 1999, Hunt 2002]; liver [Hunt 2000, Westin 2008, Wei 2009, Han 2012, Ellis 2015]; brain (expression of isozyme CTE-I, not MTE-I) [Hunt 1999]; brown adipose tissue (expression of isozyme CTE-I and MTE-I) [Hunt 1999]; heart (expression of isozyme CTE-I and MTE-I) [Hunt 1999]; kidney (isozymes CTE-I and MTE-I expression) [Hunt 1999]; liver (isozyme CTE-I expression, low amount of isozyme MTE-I) [Hunt 1999]; muscle (low expression of isozyme MTE-I) [Hunt 1999]; testis (expression of isozyme CTE-I, not MTE-I) [Hunt 1999]; white adipose tissue (expression of isozyme CTE-I and MTE-I) [Hunt 1999]; brain (brain acyl-CoA hydrolase localizes in neurons, but not in glial cells) [Takagi 2006]; brain acyl-CoA hydrolase is not detected in spermatogonia and mature spermatozoa [Takagi 2006]; spermatid [Takagi 2006]; spermatocyte [Takagi 2006]; testis (before postnatal day 10, brain acyl-CoA hydrolase is detected at very low levels. Then, brain acyl-CoA hydrolase content rapidly increases from P14 and reaches maximum levels at P21, remaining high until at least P70. The increase in brain acyl-CoA hydrolase content corresponds to the appearance of pachytene spermatocytes) [Takagi 2006]; brain (acyl-CoA hydrolase expression is unaffected by the lack of R-synuclein) [Golovko 2006]; intestinal epithelium [Westin 2008]; intestine [Westin 2008]; kidney [Westin 2008, Wei 2009, Ellis 2015]; brown adipose tissue [Wei 2009, Han 2012, Ellis 2015]; heart [Wei 2009, Ellis 2015]; mesenteric lymph node [Ohtomo 2013]; brain [Ellis 2013, Ellis 2015]; neuron [Ellis 2013, Ellis 2015]; testis [Ellis 2013]; duodenum [Ellis 2015]; gonad [Ellis 2015]; plantaris muscle [Ellis 2015]; soleus [Ellis 2015]; white adipose tissue [Ellis 2015]
Post-translational modification in Mus musculus: no glycoprotein (p48 is not N-glycosylated and does not enter the secretion pathway) [Poupon 1999]
Variants in Mus musculus: PPARalpha-null mice are not stimulated by clofibrate [Hunt 2000]; thioesterase domain alone of Them1 is sufficient to yield active recombinant protein, START domain is required for optimal enzyme activity [Han 2012]
Subunits in Mus musculus: x * 48000, SDS-PAGE [Poupon 1999]; homotetramer (4 * 15000, gel filtration) [Wei 2009]; dimer [Han 2012]
Molecular weight in Mus musculus: 48000 Da (x * 48000, SDS-PAGE) [Poupon 1999]; 15000 Da (4 * 15000, gel filtration) [Wei 2009]; 112000 Da (FPLC) [Han 2012]
pH optimum in Mus musculus: 8 (assay at) [Poupon 1999]; 7.4 (assay at) [Hunt 2002]; 7.2-9 [Wei 2009]; 7.5 (assay at) [Han 2012]; 7.6 (assay at) [Moffat 2014]
Temperature optimum in Mus musculus: 22 °C (assay at) [Poupon 1999]; 30 °C (assay at) [Ohtomo 2013]; 37 °C (assay at) [Han 2012, Moffat 2014]
Thermal stability in Mus musculus: Tm 59.2°C (transition beginning at temperatures in excess of 50°C) [Wei 2009]
Cloning in Mus musculus: from murine EST library, DNA and amino acid sequence determination and analysis, transient expression in HeLa cells, expression as inactive GST-fusion protein in bacteria [Poupon 1999]; DNA sequence determination and analysis, expression in Escherichia coli BL21(DE3) [Hunt 2002]; isozymes CTE-I and MTE-I, DNA sequence and promotor analysis [Hunt 1999]; His-tagged version expressed in Escherichia coli BL21(DE3) [Wei 2009]; expressed as a GST-fusion protein in Escherichia coli [Han 2012]
Purification in Mus musculus: recombinant from HeLa cells [Poupon 1999]; recombinant from Escherichia coli [Hunt 2002]; affinity chromatography [Han 2012]
Names used in Mus musculus: MT-ACT48 (2 isozymes) [Poupon 1999]; BACH [Takagi 2006]; brain acyl-CoA hydrolase [Takagi 2006]; long-chain acyl-CoA hydrolase [Takagi 2006]; acyl-CoA thioesterase Acot12 [Westin 2008]; acyl-CoA thioesterase Acot8 [Westin 2008]; ACOT13 [Wei 2009]; acyl-CoA thioesterase 13 [Wei 2009]; Them2 [Wei 2009]; thioesterase superfamily member 2 [Wei 2009]; Acot7 (cytosolic isoform) [Ohtomo 2013]; acyl-CoA thioesterase [Ohtomo 2013, Zhuravleva 2012, Ellis 2015]; acyl-CoA thioesterase 11 [Han 2012]; StarD14 [Han 2012]; Them1 [Han 2012]; ACOT2 [Moffat 2014]; acyl-CoA thioesterase-2 [Moffat 2014]; Them5 [Zhuravleva 2012]; Acot7 [Ellis 2013]; ACOT [Ellis 2015]; Acot11 (isoform) [Ellis 2015]; Acot7 (isoform) [Ellis 2015]

Protein in Escherichia coli: studied in [Barnes jr. 1968, Bonner 1972, Barnes jr. 1975, Poupon 1999, Zheng 2004]; tesB (P0AGG2) (gene tesB) [Naggert 1991]; tesB (P0AGG2) [Swenson 1994]; yciA (P0A8Z0) [Zhuang 2008]; fadM (P77712) [Nie 2008]
Natural substrates and products in Escherichia coli: palmitoyl-CoA + H2O -> CoA + palmitate [Barnes jr. 1968, Bonner 1972, Barnes jr. 1975]; the physiological role of thioesterase II in Escherichia coli is to prevent the abnormal accumulation of intracellular acyl-coenzyme A [Zheng 2004]; 4-Hydroxybenzoyl-CoA + H2O -> 4-Hydroxybenzoate + CoA [Zhuang 2008]; acetyl-CoA + H2O -> CoA + acetate [Zhuang 2008]; the long, medium, and short chain fatty acyl-CoAs are very good substrates as are the small acyl-CoA metabolites [Zhuang 2008]; YciA is responsible for the efficient, indiscriminant CoA-regulated hydrolysis of cellular acyl-CoA thioesters in a wide range of bacteria and hypothesize that this activity may support membrane biogenesis [Zhuang 2008]
Substrates and products in Escherichia coli: dodecanoyl-CoA + H2O -> CoA + dodecanoate (i.e. lauroyl-CoA) [Barnes jr. 1968, Barnes jr. 1975]; hexadecanoyl-CoA + H2O => CoA + hexadecanoate (i.e. palmitoyl-CoA) [Barnes jr. 1968, Barnes jr. 1975]; octadecanoyl-CoA + H2O -> CoA + octadecanoate (i.e. stearoyl-CoA) [Barnes jr. 1968, Bonner 1972, Barnes jr. 1975]; oleoyl-CoA + H2O -> CoA + oleate [Barnes jr. 1968, Bonner 1972, Barnes jr. 1975, Zhuang 2008]; palmitoleoyl-CoA + H2O -> CoA + palmitoleoate [Barnes jr. 1968, Bonner 1972, Barnes jr. 1975]; tetradecanoyl-CoA + H2O -> CoA + tetradecanoate (i.e. myristoyl-CoA) [Barnes jr. 1968, Bonner 1972, Barnes jr. 1975, Poupon 1999]; vaccenoyl-CoA + H2O -> CoA + vaccenoate (cis-isomer) [Barnes jr. 1968, Bonner 1972, Barnes jr. 1975]; acyl-CoA + H2O -> CoA + a carboxylate (long-chain fatty-acyl-CoA) [Bonner 1972, Poupon 1999]; decanoyl-CoA + H2O -> CoA + decanoate [Bonner 1972, Poupon 1999, Naggert 1991]; hexadecanoyl-CoA + H2O -> CoA + hexadecanoate (i.e. palmitoyl-CoA) [Bonner 1972]; hexanoyl-CoA + H2O -> CoA + hexanoate [Bonner 1972, Poupon 1999]; oleoyl pantetheine + H2O -> oleate + pantetheine [Bonner 1972]; oleyl-[acyl-carrier protein] + H2O -> oleate + acyl-carrier protein [Bonner 1972]; octadecanoyl-CoA + H2O -> CoA + octadecanoate [Poupon 1999]; acyl-CoA + H2O -> CoA + a carboxylate [Naggert 1991, Swenson 1994]; arachidoyl-CoA + H2O -> CoA + arachidate [Naggert 1991]; decanoyl pantetheine is no substrate [Naggert 1991]; beta-methylcrotonyl-CoA + H2O -> CoA + beta-methylcrotonate [Zhuang 2008]; isobutyryl-CoA + H2O -> CoA + isobutyrate [Zhuang 2008]; lauroyl-CoA + H2O -> CoA + laurate [Zhuang 2008, Nie 2008]; n-butyryl-CoA + H2O -> CoA + n-butyrate [Zhuang 2008]; n-butyryl-pantetheine phosphate + H2O -> ? [Zhuang 2008]; n-decanoyl-CoA + H2O -> CoA + n-decanoate [Zhuang 2008]; palmitoyl-CoA + H2O -> CoA + palmitate [Zhuang 2008, Nie 2008]; phenylacetyl-CoA + H2O -> CoA + phenylacetate [Zhuang 2008]; 3,5-cis-dodecadienoyl-CoA + H2O -> CoA + 3,5-cis-dodecadienoic acid [Nie 2008]; 3,5-cis-tetradecadienoyl-CoA + H2O -> CoA + 3,5-cis-tetradecadienoic acid [Nie 2008]; 3-hydroxytetradecanoyl-CoA + H2O -> CoA + 3-hydroxytetradecanoate [Nie 2008]; myristoyl-CoA + H2O -> CoA + myristate [Nie 2008]
Inhibitors (-) in Escherichia coli: diisopropylfluorophosphate (at 0.01 mM inhibition of 95% after 40 min.) [Barnes jr. 1968]; 2,4-dinitrofluorobenzene (inhibits very slowly) [Bonner 1972]; iodoacetamide [Bonner 1972]; methylene blue (photooxidation) [Bonner 1972]; diisopropylfluorophosphate (1 mM DFP at 40 min at 25°C produces a 95% inhibition at palmityl thioesterase I) [Barnes jr. 1975]; PMSF (less effective than DFP, produces a 27% loss of activity under similar conditions) [Barnes jr. 1975]; diethyldicarbonate (hydroxylamine reverses) [Naggert 1991]; IAA [Naggert 1991]; no inhibition by iodoacetate [Naggert 1991]; 4-hydroxyphenacyl-CoA [Zhuang 2008]; CoA (strong feedback inhibitor, product inhibition) [Zhuang 2008]; hexyl-CoA [Zhuang 2008]
Ki in Escherichia coli: 0.0054 mM for hexyl-CoA [Zhuang 2008]
KM in Escherichia coli: 0.00013-0.006 mM for fatty-acyl-CoA thioester [Bonner 1972]; 0.011 mM for oleoyl-CoA (pH 7.5, 25°C, determined using the 5,5'-dithiobis(2-nitrobenzoic acid) spectrophotometric assay) [Zhuang 2008]; 0.013 mM for n-decanoyl-CoA (pH 7.5, 25°C, determined using the 5,5'-dithiobis(2-nitrobenzoic acid) spectrophotometric assay) [Zhuang 2008]; 0.015 mM for isobutyryl-CoA (pH 7.5, 25°C, determined using the 5,5'-dithiobis(2-nitrobenzoic acid) spectrophotometric assay) [Zhuang 2008]; 0.016 mM for phenylacetyl-CoA (pH 7.5, 25°C, determined using the 5,5'-dithiobis(2-nitrobenzoic acid) spectrophotometric assay) [Zhuang 2008]; 0.02 mM for lauroyl-CoA (pH 7.5, 25°C, determined using the 5,5'-dithiobis(2-nitrobenzoic acid) spectrophotometric assay) [Zhuang 2008]; 0.025 mM for 4-hydroxybenzoyl-CoA (pH 7.5, 25°C, determined using the 5,5'-dithiobis(2-nitrobenzoic acid) spectrophotometric assay) [Zhuang 2008]; 0.068 mM for n-butyryl-CoA (pH 7.5, 25°C, determined using the 5,5'-dithiobis(2-nitrobenzoic acid) spectrophotometric assay) [Zhuang 2008]; 0.167 mM for acetyl-CoA (pH 7.5, 25°C, determined using the 5,5'-dithiobis(2-nitrobenzoic acid) spectrophotometric assay) [Zhuang 2008]; 0.29 mM for beta-methylcrotonyl-CoA (pH 7.5, 25°C, determined using the 5,5'-dithiobis(2-nitrobenzoic acid) spectrophotometric assay) [Zhuang 2008]; 0.8 mM for n-butyryl-pantetheine phosphate (pH 7.5, 25°C, determined using the 5,5'-dithiobis(2-nitrobenzoic acid) spectrophotometric assay) [Zhuang 2008]; 33 mM for palmitoyl-CoA (pH 7.5, 25°C, determined using the 5,5'-dithiobis(2-nitrobenzoic acid) spectrophotometric assay) [Zhuang 2008]; 0.003 mM for 3,5-cis-tetradecadienoyl-CoA [Nie 2008]; 0.0058 mM for 3-hydroxytetradecanoyl-CoA [Nie 2008]; 0.006 mM for palmitoyl-CoA [Nie 2008]; 0.0063 mM for myristoyl-CoA [Nie 2008]; 0.0108 mM for 3,5-cis-dodecadienoyl-CoA [Nie 2008]; 0.013 mM for lauroyl-CoA [Nie 2008]
kcat in Escherichia coli: 0.0062 s-1 for 4-hydroxybenzoyl-CoA (pH 7.5, 25°C, determined using the 5,5'-dithiobis(2-nitrobenzoic acid) spectrophotometric assay) [Zhuang 2008]; 0.082 s-1 for n-butyryl-pantetheine phosphate (pH 7.5, 25°C, determined using the 5,5'-dithiobis(2-nitrobenzoic acid) spectrophotometric assay) [Zhuang 2008]; 0.1 s-1 for beta-methylcrotonyl-CoA (pH 7.5, 25°C, determined using the 5,5'-dithiobis(2-nitrobenzoic acid) spectrophotometric assay) [Zhuang 2008]; 0.55 s-1 for acetyl-CoA (pH 7.5, 25°C, determined using the 5,5'-dithiobis(2-nitrobenzoic acid) spectrophotometric assay) [Zhuang 2008]; 3.7 s-1 for palmitoyl-CoA (pH 7.5, 25°C, determined using the 5,5'-dithiobis(2-nitrobenzoic acid) spectrophotometric assay) [Zhuang 2008]; 6.7 s-1 for n-butyryl-CoA (pH 7.5, 25°C, determined using the 5,5'-dithiobis(2-nitrobenzoic acid) spectrophotometric assay) [Zhuang 2008]; 9.4 s-1 for phenylacetyl-CoA (pH 7.5, 25°C, determined using the 5,5'-dithiobis(2-nitrobenzoic acid) spectrophotometric assay) [Zhuang 2008]; 9.5 s-1 for isobutyryl-CoA (pH 7.5, 25°C, determined using the 5,5'-dithiobis(2-nitrobenzoic acid) spectrophotometric assay) [Zhuang 2008]; 9.6 s-1 for lauroyl-CoA (pH 7.5, 25°C, determined using the 5,5'-dithiobis(2-nitrobenzoic acid) spectrophotometric assay) [Zhuang 2008]; 13 s-1 for oleoyl-CoA (pH 7.5, 25°C, determined using the 5,5'-dithiobis(2-nitrobenzoic acid) spectrophotometric assay) [Zhuang 2008]; 17 s-1 for n-decanoyl-CoA (pH 7.5, 25°C, determined using the 5,5'-dithiobis(2-nitrobenzoic acid) spectrophotometric assay) [Zhuang 2008]; inactive with substrates having acyl chains with fewer than 12 carbon atoms [Nie 2008]; 1.6 s-1 for lauroyl-CoA [Nie 2008]; 2-3.7 s-1 for 3,5-cis-tetradecadienoyl-CoA [Nie 2008]; 6.2 s-1 for myristoyl-CoA [Nie 2008]; 10.2 s-1 for palmitoyl-CoA [Nie 2008]; 10.7 s-1 for 3-hydroxytetradecanoyl-CoA [Nie 2008]; 21.6 s-1 for 3,5-cis-dodecadienoyl-CoA [Nie 2008]
kcat/KM in Escherichia coli: 100 mM-1 s-1 for lauroyl-CoA [Nie 2008]; 1000 mM-1 s-1 for myristoyl-CoA [Nie 2008]; 1700 mM-1 s-1 for palmitoyl-CoA [Nie 2008]; 1800 mM-1 s-1 for 3-hydroxytetradecanoyl-CoA [Nie 2008]; 2000 mM-1 s-1 for 3,5-cis-dodecadienoyl-CoA [Nie 2008]; 7900 mM-1 s-1 for 3,5-cis-tetradecadienoyl-CoA [Nie 2008]
Specific activity in Escherichia coli: 3.7 µmol/min/mg [Barnes jr. 1968, Barnes jr. 1975]; 320 µmol/min/mg [Bonner 1972]; 93.8 µmol/min/mg (purified recombinant enzyme) [Naggert 1991]; also comparable activities observed with stearoyl-CoA and oleoyl-CoA [Nie 2008]; 6.9 µmol/min/mg (with lauroyl-CoA) [Nie 2008]; 26.4 µmol/min/mg (with myristoyl-CoA) [Nie 2008]; 43.5 µmol/min/mg (with palmitoyl-CoA) [Nie 2008]; 45.5 µmol/min/mg (with 3-hydroxytetradecanoyl-CoA) [Nie 2008]; 92.3 µmol/min/mg (with 3,5-cis-dodecadienoyl-CoA) [Nie 2008]; 101.3 µmol/min/mg (with 3,5-cis-tetradecadienoyl-CoA) [Nie 2008]
Localisation in Escherichia coli: cytosol [Naggert 1991]; cytoplasm [Zhuang 2008]
Subunits in Escherichia coli: dimer [Barnes jr. 1968]; tetramer (4 * 30000, SDS-PAGE) [Bonner 1972]; tetramer (4 * 31842-32100, recombinant enzyme, electrospray ionization mass spectroscopy and SDS-PAGE) [Naggert 1991]; homohexamer (YciA determined by using equilibrium sedimentation techniques) [Zhuang 2008]; homotetramer (4 * 15000, crystal structure analysis, SDS-PAGE) [Nie 2008]
Molecular weight in Escherichia coli: 20000 Da (sedimentation velocity) [Barnes jr. 1968]; 30000 Da (4 * 30000, SDS-PAGE) [Bonner 1972]; 122000 Da (gel filtration, thioesterase I) [Bonner 1972]; 20000 Da [Barnes jr. 1975]; 20000-23000 Da (gel filtration) [Barnes jr. 1975]; 90000 Da (gel filtration, palmityl thioesterase II) [Barnes jr. 1975]; 123000 Da (recombinant enzyme, native PAGE) [Naggert 1991]; 15160 Da (His-tagged YciA protein, determined by electrospray ionization mass spectrometry) [Zhuang 2008]; 15000 Da (4 * 15000, crystal structure analysis, SDS-PAGE) [Nie 2008]
pH optimum in Escherichia coli: 8.4 [Bonner 1972]; 8.5 [Barnes jr. 1975]; 7.5 (assay at) [Zhuang 2008]
pH range in Escherichia coli: 7-9.8 [Bonner 1972]; 7-8.5 [Barnes jr. 1975]
Temperature optimum in Escherichia coli: 25 °C (assay at) [Naggert 1991, Zhuang 2008]
Stability in Escherichia coli: bovine serum albumin stabilizes [Barnes jr. 1975, Naggert 1991]; YciA tends to precipitate at high concentrations [Zhuang 2008]
Storage in Escherichia coli: -20°C over 1 month [Barnes jr. 1968, Barnes jr. 1975]
Crystal structure in Escherichia coli: hanging drop method, protein solution: 10 mg/ml, 5 mM NH4OH, 2 mM DTT, over equal volume of reservoir solution: 1-2 M NaCl, 0.1 M sodium formate, pH 6.0, 2 mM N,N-dimethyl-dodecylamine oxide-LDAO, few days, X-ray structure determination and analysis [Naggert 1991]
Cloning in Escherichia coli: gene tes B, DNA sequence determination and analysis, no sequence similarity between Escherichia coli thioesterase II and the two types of mammalian thioesterases, i.e. the chain-terminating enzymes of de novo fatty acid synthesis [Naggert 1991]; gene tesB, overexpression in the Escherichia coli host strain [Naggert 1991]; heterologous expression of tesB in Pseudomonas putida GPp104 [Zheng 2004]; the gene encoding YciA is amplified by PCR and expressed in Escherichia coli strain BL21 (DE3) [Zhuang 2008]; His-tagged version expressed in Escherichia coli BL21(DE3) [Nie 2008]
Purification in Escherichia coli: 260fold [Barnes jr. 1968, Barnes jr. 1975]; 8400fold [Bonner 1972]; 20fold, palmityl thioesterase II, palmityl thioesterase I [Barnes jr. 1975]; native wild-type: 8000fold to homogeneity [Naggert 1991]; recombinant wild-type: 4fold to homogeneity [Naggert 1991]; Cells are harvested by centrifugation and suspended in lysis buffer, passed through a French press and centrifuged. The supernatant is loaded onto a Ni-NTA agarose column. The column is washed with a buffer containing 50 mM NaH2PO4, 300 mM NaCl, 50 mM imidazole and 1 mM dithiothreitol, and then the YciA is eluted with an imidazole gradient up to 250 mM imidazole. The pooled and concentrated fractions are chromatographed on a size exclusion column using a buffer containing 50 mM NaH2PO4, 50 mM NaCl, 10 mM imidazole and 1 mM dithiothreitol. [Zhuang 2008]; ion exchange chromatography (DEAE-cellulose), hydroxylapatite chromatography, hydrophobic interaction chromatography, recombinant protein: immobilized metal ion affinity chromatography (Ni2+), ion exchange chromatography (DEAE-cellulose), hydrophobic interaction chromatography [Nie 2008]
Names used in Escherichia coli: acyl-CoA hydrolase [Zhuang 2008]; thioesterase [Zhuang 2008]; YciA [Zhuang 2008]; thioesterase III [Nie 2008]; ybaW protein [Nie 2008]

References:
[Barnes jr. 1968] Barnes jr., E.M.; Wakil, S.J. Studies on the mechanism of fatty acid synthesis. XIX. Preparation and general properties of palmityl thioesterase (1968), J. Biol. Chem., 243, 2955-2962.
[Bonner 1972] Bonner, W.M.; Bloch, K. Purification and properties of fatty acyl thioesterase I from Escherichia coli (1972), J. Biol. Chem., 247, 3123-3133.
[Barnes jr. 1975] Barnes jr., E.M. Long-chain fatty acyl thioesterases I and II from Escherichia coli (1975), Methods Enzymol., 35, 102-109.
[Poupon 1999] Poupon, V.; Begue, B.; Gagnon, J.; Dautry-Varsat, A.; Cerf-Bensussan, N.; Benmerah, A. Molecular cloning and characterization of MT-ACT48, a novel mitochondrial acyl-CoA thioesterase (1999), J. Biol. Chem., 274, 19188-19194.
[Naggert 1991] Naggert, J.; Narasimhan, M.L.; DeVeaux, L.; Cho, H.; Randhawa, Z.I.; Cronan, J.E.; Green, B.N.; Smith, S. Cloning, sequencing, and characterization of Escherichia coli thioesterase II (1991), J. Biol. Chem., 266, 11044-11050.
[Swenson 1994] Swenson, L.; Green, R.; Smith, S.; Derewenda, Z.S. Crystallization of thioesterase II from Escherichia coli (1994), J. Mol. Biol., 236, 660-662.
[Hunt 2000] Hunt, M.C.; Lindquist, P.J.G.; Peters, J.M.; Gonzalez, F.J.; Diczfalusy, U.; Alexson, S.E.H. Involvement of the peroxisome proliferator-activated receptor a in regulating long-chain acyl-CoA thioesterases (2000), J. Lipid Res., 41, 814-823.
[Hunt 2002] Hunt, M.C.; Solaas, K.; Kase, B.F.; Alexson, S.E. Characterization of an acyl-coA thioesterase that functions as a major regulator of peroxisomal lipid metabolism (2002), J. Biol. Chem., 277, 1128-1138.
[Hunt 1999] Hunt, M.; Lindquist, P.J.G.; Nousiainen, S.; Svensson, T.L.T.; Diczfalusy, U.; Alexson, S.E.H. Cloning and regulation of peroxisome proliferator-induced acyl-CoA thioesterases from mouse liver (1999), Adv. Exp. Med. Biol., 466, 195-200.
[Zheng 2004] Zheng, Z.; Gong, Q.; Liu, T.; Deng, Y.; Chen, J.C.; Chen, G.Q. Thioesterase II of Escherichia coli plays an important role in 3-hydroxydecanoic acid production (2004), Appl. Environ. Microbiol., 70, 3807-3813.
[Takagi 2006] Takagi, M.; Ohtomo, T.; Hiratsuka, K.; Kuramochi, Y.; Suga, T.; Yamada, J. Localization of a long-chain acyl-CoA hydrolase in spermatogenic cells in mice (2006), Arch. Biochem. Biophys., 446, 161-166.
[Golovko 2006] Golovko, M.Y.; Rosenberger, T.A.; Faergeman, N.J.; Feddersen, S.; Cole, N.B.; Pribill, I.; Berger, J.; Nussbaum, R.L.; Murphy, E.J. Acyl-CoA synthetase activity links wild-type but not mutant alpha-synuclein to brain arachidonate metabolism (2006), Biochemistry, 45, 6956-6966.
[Westin 2008] Westin, M.A.; Hunt, M.C.; Alexson, S.E. Short- and medium-chain carnitine acyltransferases and acyl-CoA thioesterases in mouse provide complementary systems for transport of beta-oxidation products out of peroxisomes (2008), Cell. Mol. Life Sci., 65, 982-990.
[Zhuang 2008] Zhuang, Z.; Song, F.; Zhao, H.; Li, L.; Cao, J.; Eisenstein, E.; Herzberg, O.; Dunaway-Mariano, D. Divergence of function in the hot dog fold enzyme superfamily: the bacterial thioesterase YciA (2008), Biochemistry, 47, 2789-2796.
[Wei 2009] Wei, J.; Kang, H.W.; Cohen, D.E. Thioesterase superfamily member 2 (Them2)/acyl-CoA thioesterase 13 (Acot13): a homotetrameric hotdog fold thioesterase with selectivity for long-chain fatty acyl-CoAs (2009), Biochem. J., 421, 311-322.
[Nie 2008] Nie, L.; Ren, Y.; Schulz, H. Identification and characterization of Escherichia coli thioesterase III that functions in fatty acid beta-oxidation (2008), Biochemistry, 47, 7744-7751.
[Ohtomo 2013] Ohtomo, T.; Nakao, C.; Sumiya, M.; Kaminuma, O.; Abe, A.; Mori, A.; Inaba, N.; Kato, T.; Yamada, J. Identification of acyl-CoA thioesterase in mouse mesenteric lymph nodes (2013), Biol. Pharm. Bull., 36, 866-871.
[Han 2012] Han, S.; Cohen, D.E. Functional characterization of thioesterase superfamily member 1/Acyl-CoA thioesterase 11: implications for metabolic regulation (2012), J. Lipid Res., 53, 2620-2631.
[Moffat 2014] Moffat, C.; Bhatia, L.; Nguyen, T.; Lynch, P.; Wang, M.; Wang, D.; Ilkayeva, O.R.; Han, X.; Hirschey, M.D.; Claypool, S.M.; Seifert, E.L. Acyl-CoA thioesterase-2 facilitates mitochondrial fatty acid oxidation in the liver (2014), J. Lipid Res., 55; 2458-2470, 2458-2470.
[Zhuravleva 2012] Zhuravleva, E.; Gut, H.; Hynx, D.; Marcellin, D.; Bleck, C.K.; Genoud, C.; Cron, P.; Keusch, J.J.; Dummler, B.; Esposti, M.D.; Hemmings, B.A. Acyl coenzyme A thioesterase Them5/Acot15 is involved in cardiolipin remodeling and fatty liver development (2012), Mol. Cell. Biol., 32, 2685-2697.
[Ellis 2013] Ellis, J.M.; Wong, G.W.; Wolfgang, M.J. Acyl coenzyme A thioesterase 7 regulates neuronal fatty acid metabolism to prevent neurotoxicity (2013), Mol. Cell. Biol., 33, 1869-1882.
[Ellis 2015] Ellis, J.M.; Bowman, C.E.; Wolfgang, M.J. Metabolic and tissue-specific regulation of acyl-CoA metabolism (2015), PLoS ONE, 10, e0116587 .